EC 2.7.7.1: nicotinamide-nucleotide adenylyltransferase (BRENDA) (part 3 of 5)
Reaction: ATP + nicotinamide ribonucleotide = diphosphate + NAD+

Sorci, L.; Cimadamore, F.; Scotti, S.; Petrelli, R.; Cappellacci, L.; Franchetti, P.; Orsomando, G.; Magni, G. Initial-rate kinetics of human NMN-adenylyltransferases: substrate and metal ion specificity, inhibition by products and multisubstrate analogues, and isozyme contributions to NAD+ biosynthesis (2007), Biochemistry, 46, 4912-4922.
Organisms: Homo sapiens
Ki: 0.0736 mM for P1-(adenosine-5')-P4-(nicotinamide-riboside-5')-tetraphosphate (substrate: NMN, isoenzyme: NMNAT3); 0.0736 mM for P1-(nicotinamide-riboside-5')-P4-(adenosine-5')-tetraphosphate (pH 7.5, 37°C, isozyme NMNAT3, versus substrate NMN); 0.0845 mM for P1-(adenosine-5')-P4-(nicotinic-acid-riboside-5')-tetraphosphate (substrate: ATP, isoenzyme: NMNAT1); 0.0845 mM for P1-(nicotinate-riboside-5')-P4-(adenosine-5')-tetraphosphate (pH 7.5, 37°C, isozyme NMNAT1, versus substrate ATP); 0.0883 mM for P1-(adenosine-5')-P3-(nicotinic-acid-riboside-5')-triphosphate (substrate: NMN, isoenzyme: NMNAT3); 0.0883 mM for P1-(nicotinate-riboside-5')-P4-(adenosine-5')-tetraphosphate (pH 7.5, 37°C, isozyme NMNAT3, versus substrate NMN); 0.089 mM for P1-(adenosine-5')-P3-(nicotinamide-riboside-5')-triphosphate (substrate: NMN, isoenzyme: NMNAT1); 0.089 mM for P1-(nicotinamide-riboside-5')-P3-(adenosine-5')-triphosphate (pH 7.5, 37°C, isozyme NMNAT1, versus substrate NMN); 0.095 mM for NAD+ (product inhibition of NMNAT2, substrate ATP); 0.1257 mM for P1-(adenosine-5')-P4-(nicotinic-acid-riboside-5')-tetraphosphate (substrate: NMN, isoenzyme: NMNAT2); 0.1257 mM for P1-(nicotinate-riboside-5')-P4-(adenosine-5')-tetraphosphate (pH 7.5, 37°C, isozyme NMNAT2, versus substrate NaMN); 0.16 mM for diphosphate (product inhibition of NMNAT2, substrate NMN); 0.1745 mM for P1-(adenosine-5')-P3-(nicotinic-acid-riboside-5')-triphosphate (substrate: ATP, isoenzyme: NMNAT2); 0.1745 mM for P1-(nicotinate-riboside-5')-P4-(adenosine-5')-tetraphosphate (pH 7.5, 37°C, isozyme NMNAT2, versus substrate ATP); 0.175 mM for diphosphate (product inhibition of NMNAT1, substrate ATP); 0.205 mM for NaAD+ (product inhibition of NMNAT3, substrate ATP); 0.305 mM for NaAD+ (product inhibition of NMNAT1, substrate ATP); 0.3283 mM for P1-(adenosine-5')-P3-(nicotinic-acid-riboside-5')-triphosphate (substrate: NMN, isoenzyme: NMNAT2); 0.3283 mM for P1-(nicotinate-riboside-5')-P4-(adenosine-5')-tetraphosphate (pH 7.5, 37°C, isozyme NMNAT2, versus substrate NMN); 0.334 mM for diphosphate (product inhibition of NMNAT3, substrate ATP); 0.361 mM for diphosphate (product inhibition of NMNAT2, substrate ATP); 0.364 mM for NaAD+ (product inhibition of NMNAT3, substrate NMN); 0.39 mM for diphosphate (product inhibition of NMNAT1, substrate NMN); 0.418 mM for NAD+ (product inhibition of NMNAT1, substrate NMN); 0.502 mM for NaAD+ (product inhibition of NMNAT1, substrate NMN); 0.6576 mM for P1-(adenosine-5')-P4-(nicotinic-acid-riboside-5')-tetraphosphate (substrate: ATP, isoenzyme: NMNAT2); 0.6576 mM for P1-(nicotinate-riboside-5')-P4-(adenosine-5')-tetraphosphate (pH 7.5, 37°C, isozyme NMNAT2, versus substrate ATP); 0.749 mM for NAD+ (product inhibition of NMNAT1, substrate ATP); 1 mM for diphosphate (product inhibition of NMNAT3, substrate NMN); 1.017 mM for NAD+ (product inhibition of NMNAT3, substrate NMN); 1.418 mM for NAD+ (product inhibition of NMNAT3, substrate ATP)
KM: initial and steady-state kinetics, kinetic mechanisms of the three NMNAT isozymes, overview; 0.0145 mM for nicotinic acid mononucleotide (NMNAT2); 0.0145 mM for nicotinic acid mononucleotide (pH 7.5, 37°C, isozyme NMNAT2); 0.0213 mM for NMN (NMNAT2); 0.0213 mM for NMN (pH 7.5, 37°C, isozyme NMNAT2); 0.0223 mM for NMN (NMNAT1); 0.0223 mM for NMN (pH 7.5, 37°C, isozyme NMNAT1); 0.0421 mM for ATP (NMNAT3); 0.0421 mM for ATP (pH 7.5, 37°C, isozyme NMNAT3); 0.0585 mM for ATP (NMNAT1); 0.0585 mM for ATP (pH 7.5, 37°C, isozyme NMNAT1); 0.0662 mM for NMN (NMNAT3); 0.0662 mM for NMN (pH 7.5, 37°C, isozyme NMNAT3); 0.0677 mM for nicotinic acid mononucleotide (NMNAT1); 0.0677 mM for nicotinic acid mononucleotide (pH 7.5, 37°C, isozyme NMNAT1); 0.0889 mM for ATP (NMNAT2); 0.0889 mM for ATP (pH 7.5, 37°C, isozyme NMNAT2); 0.111 mM for nicotinic acid mononucleotide (NMNAT3); 0.111 mM for nicotinic acid mononucleotide (pH 7.5, 37°C, isozyme NMNAT3); 0.13 mM for NMNH (NMNAT3); 0.13 mM for NMNH (pH 7.5, 37°C, isozyme NMNAT3); 0.276 mM for GTP (NMNAT3); 0.294 mM for NMNH (NMNAT1); 0.294 mM for NMNH (pH 7.5, 37°C, isozyme NMNAT1); 0.304 mM for NMNH (NMNAT2); 0.304 mM for NMNH (pH 7.5, 37°C, isozyme NMNAT2); 0.35 mM for ITP (NMNAT3); 0.37 mM for tiazofurin monophosphate (NMNAT1); 0.37 mM for tiazofurin riboside 5'-monophosphate (pH 7.5, 37°C, isozyme NMNAT1); 2.01 mM for tiazofurin monophosphate (NMNAT3); 2.1 mM for tiazofurin riboside 5'-monophosphate (pH 7.5, 37°C, isozyme NMNAT3); 100 mM for tiazofurin monophosphate (NMNAT2); 100 mM for tiazofurin riboside 5'-monophosphate (above, pH 7.5, 37°C, isozyme NMNAT2)
kcat: 0.42 s-1 for tiazofurin riboside 5'-monophosphate (pH 7.5, 37°C, isozyme NMNAT3); 0.55 s-1 for tiazofurin riboside 5'-monophosphate (pH 7.5, 37°C, isozyme NMNAT2); 2.5 s-1 for ATP (pH 7.5, 37°C, isozyme NMNAT3); 2.5 s-1 for NMN (pH 7.5, 37°C, isozyme NMNAT3); 3.3 s-1 for NMNH (pH 7.5, 37°C, isozyme NMNAT2); 3.8 s-1 for nicotinic acid mononucleotide (pH 7.5, 37°C, isozyme NMNAT3); 6.9 s-1 for nicotinic acid mononucleotide (pH 7.5, 37°C, isozyme NMNAT2); 7.2 s-1 for NMNH (pH 7.5, 37°C, isozyme NMNAT3); 8.8 s-1 for ATP (pH 7.5, 37°C, isozyme NMNAT2); 8.8 s-1 for NMN (pH 7.5, 37°C, isozyme NMNAT2); 14.9 s-1 for tiazofurin riboside 5'-monophosphate (pH 7.5, 37°C, isozyme NMNAT1); 18.6 s-1 for NMNH (pH 7.5, 37°C, isozyme NMNAT1); 42.9 s-1 for nicotinic acid mononucleotide (pH 7.5, 37°C, isozyme NMNAT1); 53.8 s-1 for NMN (pH 7.5, 37°C, isozyme NMNAT1); 53.9 s-1 for ATP (pH 7.5, 37°C, isozyme NMNAT1)
Localisation: Golgi apparatus (NMNAT2); Golgi apparatus (isozyme NMNAT2); mitochondrion (NMNAT3); mitochondrion (isozyme NMNAT3); nucleus (Nmnat1); nucleus (isozyme NMNAT1)
Source tissue: brain; brain (predominance of isozyme NMNAT1); Hep-G2 cell (hepatocellular carcinoma cell line, predominance of isozyme NMNAT1, isozyme NMNAT3 is only present in liver and HepG2 cells); liver; liver (predominance of isozyme NMNAT1, isozyme NMNAT3 is only present in liver and HepG2 cells); SK-HEP-1 cell (hepatocellular carcinoma cell line, isozyme NMNAT2 is found exclusively in SK-HEP1 cells)
Subunits: x * 36000, isozyme NMNAT1, SDS-PAGE, x * 37000, isozyme NMNAT2, SDS-PAGE, x * 32700, isozyme NMNAT3, SDS-PAGE; hexamer (NMNAT1); monomer (NMNAT2); tetramer (NMNAT3)
Molecular weight: 32700 Da (for NMNAT3, SDS-PAGE); 32700 Da (x * 36000, isozyme NMNAT1, SDS-PAGE, x * 37000, isozyme NMNAT2, SDS-PAGE, x * 32700, isozyme NMNAT3, SDS-PAGE); 36000 Da (for NMNAT1, SDS-PAGE); 36000 Da (x * 36000, isozyme NMNAT1, SDS-PAGE, x * 37000, isozyme NMNAT2, SDS-PAGE, x * 32700, isozyme NMNAT3, SDS-PAGE); 37000 Da (for NMNAT2, SDS-PAGE); 37000 Da (x * 36000, isozyme NMNAT1, SDS-PAGE, x * 37000, isozyme NMNAT2, SDS-PAGE, x * 32700, isozyme NMNAT3, SDS-PAGE)
pH optimum: 7.5 (assay at)
Temperature optimum: 37 °C (assay at)
Cloning: His-tagged isozymes NMNAT1, NMNAT2, and NMNAT3, expression in Escherichia coli strain BL21(DE3)
Purification: recombinant His-tagged isozymes NMNAT1, NMNAT2, and NMNAT3 from Escherichia coli strain BL21(DE3) by nickel or TALON affinity chromatography
Names used: human nicotinamide mononucleotide adenylyl-transferase; nicotinamide mononucleotide adenylyl-transferase; NMN-adenylyltransferase; NMNAT

Conforti, L.; Fang, G.; Beirowski, B.; Wang, M.S.; Sorci, L.; Asress, S.; Adalbert, R.; Silva, A.; Bridge, K.; Huang, X.P.; Magni, G.; Glass, J.D.; Coleman, M.P. NAD(+) and axon degeneration revisited: Nmnat1 cannot substitute for Wld(S) to delay Wallerian degeneration (2007), Cell Death Differ., 14, 116-127.
Organisms: Mus musculus
Names used: nicotinamide mononucleotide adenylyltransferase 1

Sasaki, Y.; Araki, T.; Milbrandt, J. Stimulation of nicotinamide adenine dinucleotide biosynthetic pathways delays axonal degeneration after axotomy (2006), J. Neurosci., 26, 8484-8491.
Organisms: Mus musculus
Protein: Nmnat3 (Q99JR6), Nmnat1 (Q9EPA7)
Natural substrates and products: ATP + nicotinamide ribonucleotide -> diphosphate + NAD+; nicotinic acid mononucleotide + ATP -> nicotinic acid adenine dinucleotide + diphosphate
Localisation: cytoplasm (Nmnat1); mitochondrion (NMNAT3); nucleus (Nmnat1)
Application: The expression of Nmnat1 itself is sufficient to protect axons in an in vitro Wallerian degeneration assay, suggesting that increased NAD production is crucial for axonal protection.
Names used: nicotinamide mononucleotide adenylyltransferase 1; NMNAT1; NMNAT3

Watanabe, M.; Tsukiyama, T.; Hatakeyama, S. Protection of vincristine-induced neuropathy by WldS expression and the independence of the activity of Nmnat1 (2007), Neurosci. Lett., 411, 228-232.
Organisms: Mus musculus
Source tissue: Neuro-2a cell
Names used: nicotinamide mononucleotide adenylyltransferase 1; NMNAT1

Jia, H.; Yan, T.; Feng, Y.; Zeng, C.; Shi, X.; Zhai, Q. Identification of a critical site in Wld(s): essential for Nmnat enzyme activity and axon-protective function (2007), Neurosci. Lett., 413, 46-51.
Organisms: Mus musculus
Natural substrates and products: ATP + nicotinamide ribonucleotide -> diphosphate + NAD+; nicotinic acid mononucleotide + ATP -> nicotinic acid adenine dinucleotide + diphosphate
Names used: nicotinamide mononucleotide adenylyltransferase1

Hashida, S.N.; Takahashi, H.; Kawai-Yamada, M.; Uchimiya, H. Arabidopsis thaliana nicotinate/nicotinamide mononucleotide adenyltransferase (AtNMNAT) is required for pollen tube growth (2007), Plant J., 49, 694-703.
Organisms: Arabidopsis thaliana
Protein: NMNAT (F4K687)
Natural substrates and products: ATP + nicotinamide ribonucleotide -> diphosphate + NAD+ (PreissHandler-independent pathway); nicotinate mononucleotide + ATP -> nicotinate adenine dinucleotide + diphosphate (PreissHandler-dependent pathway)
KM: 4.82 Vmax/KM NMN; 7.16 Vmax/KM NaMN
pH optimum: 7.6 (30°C)
Names used: Arabidopsis thaliana nicotinate/nicotinamide mononucleotide adenyltransferase; AtNMNAT; nicotinate/nicotinamide mononucleotide adenyltransferase; NMNAT

Zhai, R.G.; Cao, Y.; Hiesinger, P.R.; Zhou, Y.; Mehta, S.Q.; Schulze, K.L.; Verstreken, P.; Bellen, H.J. Drosophila NMNAT maintains neural integrity independent of its NAD synthesis activity (2006), PLoS Biol., 4, 2336-2348.
Organisms: Drosophila melanogaster
Names used: Drosophila NMNAT; nicotinamide mononucleotide adenylyltransferase 1

Berger, F.; Lau, C.; Ziegler, M. Regulation of poly(ADP-ribose) polymerase 1 activity by the phosphorylation state of the nuclear NAD biosynthetic enzyme NMN adenylyl transferase 1 (2007), Proc. Natl. Acad. Sci. USA, 104, 3765-3770.
Organisms: Escherichia coli, Homo sapiens
Localisation: nucleus [Escherichia coli, Homo sapiens]
Source tissue: HeLa cell [Homo sapiens]
Variants: S136D (overexpession) [Escherichia coli, Homo sapiens]; W169A (catalytically inactive) [Escherichia coli, Homo sapiens]
Names used: NMN adenylyl transferase 1 [Escherichia coli, Homo sapiens]

Huang, N.; Sorci, L.; Zhang, X.; Brautigam, C.A.; Li, X.; Raffaelli, N.; Magni, G.; Grishin, N.V.; Osterman, A.L.; Zhang, H. Bifunctional NMN adenylyltransferase/ADP-ribose pyrophosphatase: structure and function in bacterial NAD metabolism (2008), Structure, 16, 196-209.
Organisms: Francisella tularensis, Synechocystis sp.
Protein: nadM (Q5NHR1) [Francisella tularensis]; slr0787 (Q55928) [Synechocystis sp.]
Reaction and mechanism: ATP + nicotinamide ribonucleotide = diphosphate + NAD+ (catalytic mechanism, overview) [Francisella tularensis, Synechocystis sp.]
Natural substrates and products: ATP + NMN -> diphosphate + NAD+ (the enzyme from Synechocystis sp. is primarily involved in NAD savage/recycling pathways) [Synechocystis sp.]; ATP + NMN -> diphosphate + NAD+ (the enzyme likely plays a central role in the pathway of NAD de novo synthesis in Francisella tularensis) [Francisella tularensis]
Substrates and products: ATP + NMN -> diphosphate + NAD+ (the enzyme is a bifunctional NMN adenylyltransferase/ADP-ribose pyrophosphatase, structural aspects of the catalytic mechanism, overview) [Francisella tularensis, Synechocystis sp.]
Metals and ions: Mg2+ (presence of a metal ion cluster in the active site of the enzyme's Nudix domain, structure analysis and determination of the metal ion positions) [Francisella tularensis]; Mn2+ (presence of a metal ion cluster in the active site of the enzyme's Nudix domain, structure analysis and determination of the metal ion positions) [Francisella tularensis]
KM: steady state kinetics [Francisella tularensis, Synechocystis sp.]; 0.041 mM for ADP-ribose (pH 8.2, 37°C) [Francisella tularensis]
kcat: 3.6 s-1 for ADP-ribose (pH 8.2, 37°C) [Francisella tularensis]
Subunits: hexamer (syNadM-Nudix forms hexamer in both crystal and solution with two types of dimer interfaces, the dimer interface is formed primarily through ADPRase domain of each monomer, overview) [Synechocystis sp.]; bacterial NadM-Nudix is a bifunctional enzyme containing a nicotinamide mononucleotide adenylyltransferase and an ADP-ribose diphosphatase domain, structures of the N-terminal NadM domain and ADPR domain, overview [Francisella tularensis, Synechocystis sp.]
Crystal structure: the enzyme is complexed with the co-purified NAD and pyrophosphate in the NadM-domain active site, and with ADPR substrate in the Nudix-domain, X-ray diffraction structure determination and analysis at 2.6 A resolution [Synechocystis sp.]; X-ray diffraction structure determination and analysis at 2.3 A resolution, molecular replacement method, co-crystallization of ftNadM-Nudix complexed with the product AMP and Mn2+ ions in the Nudix active site [Francisella tularensis]
Application: drug development (development of NMNATase inhibitors as potential therapeutics against tularemia) [Francisella tularensis]
Names used: the enzyme belongs to the (H/T)IGH motif containing nucleotidyltransferase superfamily, NadM family, bacterial NadM-Nudix subfamily [Francisella tularensis, Synechocystis sp.]; NadM-Nudix [Francisella tularensis, Synechocystis sp.]; NMN adenylyltransferase/ADP-ribose pyrophosphatase [Francisella tularensis, Synechocystis sp.]; NMNATase [Francisella tularensis, Synechocystis sp.]

Zhai, R.G.; Zhang, F.; Hiesinger, P.R.; Cao, Y.; Haueter, C.M.; Bellen, H.J. NAD synthase NMNAT acts as a chaperone to protect against neurodegeneration (2008), Nature, 452, 887-891.
Organisms: Drosophila melanogaster
Natural substrates and products: NAD synthase nicotinamide mononucleotide adenylyltransferase is a stress-response protein that acts as a chaperone for neuronal maintenance and protection
Substrates and products: NAD synthase nicotinamide mononucleotide adenylyltransferase displays chaperone function both in biochemical assays and cultured cells. It is upregulated in the brain upon overexpression of poly-glutamine expanded protein and recruited with the chaperone Hsp70 into protein aggregates.
Source tissue: brain (enzyme is upregulated in the brain upon overexpression of poly-glutamine expanded protein)
Variants: overexpression of NAD synthase nicotinamide mononucleotide adenylyltransferase protects against spinocerebellar ataxia-induced neurodegeneration

Zhai, R.G.; Rizzi, M.; Garavaglia, S. Nicotinamide/nicotinic acid mononucleotide adenylyltransferase, new insights into an ancient enzyme (2009), Cell. Mol. Life Sci., 66, 2805-2818.
Organisms: Bacillus anthracis, Escherichia coli, Haemophilus influenzae, Homo sapiens, Pseudomonas aeruginosa, Staphylococcus aureus, Synechocystis sp., Methanocaldococcus jannaschii, Methanothermobacter thermautotrophicus
Protein: MJ0541 (Q57961) [Methanocaldococcus jannaschii]; MTH_150 (O26253) [Methanothermobacter thermautotrophicus]
Substrates and products: ATP + nicotinamide ribonucleotide <=> diphosphate + NAD+ [Staphylococcus aureus, Haemophilus influenzae, Escherichia coli, Homo sapiens, Pseudomonas aeruginosa, Synechocystis sp., Bacillus anthracis, Methanocaldococcus jannaschii, Methanothermobacter thermautotrophicus]; ATP + nicotinic acid mononucleotide <=> diphosphate + nicotinic acid adenine dinucleotide [Staphylococcus aureus, Haemophilus influenzae, Escherichia coli, Homo sapiens, Pseudomonas aeruginosa, Synechocystis sp., Bacillus anthracis, Methanocaldococcus jannaschii, Methanothermobacter thermautotrophicus]
Function: physiological function (NMNAT appears to be a multifunctional protein that sits both at the core of central metabolism and at the crossroads of multiple cellular processes) [Staphylococcus aureus, Haemophilus influenzae, Escherichia coli, Homo sapiens, Pseudomonas aeruginosa, Synechocystis sp., Bacillus anthracis, Methanocaldococcus jannaschii, Methanothermobacter thermautotrophicus]
Subunits: monomer [Escherichia coli, Pseudomonas aeruginosa]; oligomer [Staphylococcus aureus, Haemophilus influenzae, Homo sapiens, Synechocystis sp., Bacillus anthracis, Methanocaldococcus jannaschii, Methanothermobacter thermautotrophicus]
Names used: hNMNAT [Homo sapiens]; NadM-Nudix [Synechocystis sp.]; NadR [Haemophilus influenzae]; NaMNAT [Staphylococcus aureus, Escherichia coli]; nicotinamide/nicotinic acid mononucleotide adenylyltransferase (nicotinate nucleotide can also act as acceptor, see also EC 2.7.7.18 nicotinate-nucleotide adenylyltransferase) [Staphylococcus aureus, Haemophilus influenzae, Escherichia coli, Homo sapiens, Pseudomonas aeruginosa, Synechocystis sp., Bacillus anthracis, Methanocaldococcus jannaschii, Methanothermobacter thermautotrophicus]; NMNAT [Staphylococcus aureus, Haemophilus influenzae, Escherichia coli, Homo sapiens, Pseudomonas aeruginosa, Synechocystis sp., Bacillus anthracis, Methanocaldococcus jannaschii, Methanothermobacter thermautotrophicus]

Lau, C.; Niere, M.; Ziegler, M. The NMN/NaMN adenylyltransferase (NMNAT) protein family (2009), Front. Biosci., 14, 410-431.
Organisms: Arabidopsis thaliana, Escherichia coli, Homo sapiens, Saccharomyces cerevisiae
Protein: nadD (P0A752) [Escherichia coli]; NMNAT3 (Q96T66) [Homo sapiens]; NMA2 (P53204) [Saccharomyces cerevisiae]
Substrates and products: ATP + nicotinamide ribonucleotide <=> diphosphate + NAD+ [Arabidopsis thaliana, Homo sapiens, Saccharomyces cerevisiae, Escherichia coli]; nicotinic acid mononucleotide + ATP <=> nicotinic acid adenine dinucleotide + diphosphate [Arabidopsis thaliana, Escherichia coli]; nicotinic acid mononucleotide + ATP <=> nicotinic acid adenine dinucleotide + diphosphate (activity observed with dATP, ITP) [Saccharomyces cerevisiae]; nicotinic acid mononucleotide + ATP <=> nicotinic acid adenine dinucleotide + diphosphate (activity observed with GTP, ITP) [Homo sapiens]
Inhibitors (-): NAD+ (product inhibition) [Homo sapiens]; nicotinic acid adenine dinucleotide (product inhibition) [Homo sapiens]
KM: 0.0017 mM for ATP [Escherichia coli]; 0.015 mM for nicotinic acid mononucleotide [Homo sapiens]; 0.021 mM for nicotinamide mononucleotide (range 0.021-0.032 mM) [Homo sapiens]; 0.0304 mM for reduced nicotinamide mononucleotide [Homo sapiens]; 0.07 mM for NAD+ [Homo sapiens]; 0.073 mM for NAD+ [Saccharomyces cerevisiae]; 0.083 mM for diphosphate [Saccharomyces cerevisiae]; 0.104 mM for ATP [Saccharomyces cerevisiae]; 0.17 mM for nicotinamide mononucleotide [Saccharomyces cerevisiae]; 0.7 mM for nicotinamide mononucleotide [Escherichia coli]; 1.119 mM for diphosphate [Homo sapiens]
Localisation: cytoplasm [Homo sapiens]; mitochondrion [Homo sapiens]; nucleus [Saccharomyces cerevisiae]
Source tissue: brain [Homo sapiens]; cotyledon [Arabidopsis thaliana]; gametophyte [Arabidopsis thaliana]; heart [Homo sapiens]; muscle [Homo sapiens]; root [Arabidopsis thaliana]
Subunits: x * 24500, calculated: 24528 [Arabidopsis thaliana]; homotetramer (4 * 34439, calculated) [Homo sapiens]; homotetramer (4 * 48000, calculated: 45859) [Saccharomyces cerevisiae]; monomer [Escherichia coli]
Molecular weight: 24500 Da (x * 24500, calculated: 24528) [Arabidopsis thaliana]; 34439 Da (4 * 34439, calculated) [Homo sapiens]; 48000 Da (4 * 48000, calculated: 45859) [Saccharomyces cerevisiae]
Names used: nadD [Escherichia coli]; NMN/NaMN adenylyltransferase [Arabidopsis thaliana, Escherichia coli]; NMN/NaMN adenylyltransferase 2 [Saccharomyces cerevisiae]; NMN/NaMN adenylyltransferase 3 [Homo sapiens]

Yahata, N.; Yuasa, S.; Araki, T. Nicotinamide mononucleotide adenylyltransferase expression in mitochondrial matrix delays Wallerian degeneration (2009), J. Neurosci., 29, 6276-6284.
Organisms: Mus musculus
Protein: Nmnat3 (Q99JR6), Nmnat1 (Q9EPA7) (Nmnat3 (Q99JR6): NMNAT3; Nmnat1 (Q9EPA7): NMNAT1)
Substrates and products: ATP + nicotinamide ribonucleotide -> diphosphate + NAD+
Function: physiological function (NMNAT1 is an enzyme in the NAD biosynthetic pathway that generates NAD in the nucleus)
Localisation: mitochondrial matrix; mitochondrion; nucleus
Source tissue: neuron
Variants: naturally occuring mutant mice, wldS, showing delayed Wallerian degeneration phenotype, suggest that axonal degeneration is an active process, the wldS mutation comprises an 85 kb tandem triplicon, which causes overexpression of the chimeric WldS protein composed of the N-terminal 70 aa of Ufd2a/Ube4b, an ubiquitin-chain assembly factor, fused to the complete sequence of NMNAT1; WldS(W258A) (the chimeric WldS protein is composed of the N-terminal 70 aa of Ufd2a/Ube4b, an ubiquitin-chain assembly factor, fused to the complete sequence of NMNAT1, the W258A mutation disrupts the NAD-synthesizing activity)
pH optimum: 7.4 (activity assay)
Temperature optimum: 37 °C (activity assay)
Cloning: transgenic mice overexpressing NMNAT1 and the mutant WldS(W258A) are generated; transgenic mice overexpressing NMNAT3 are generated
Purification: prepared from cerebrum for activity assays
Application: medicine (the mitochondrial localization of NMNAT activity plays an important role in NMNAT expression-mediated axonal protection)
Names used: nicotinamide mononucleotide adenylyltransferase (nicotinate nucleotide can also act as acceptor, see also EC 2.7.7.18 nicotinate-nucleotide adenylyltransferase); NMNAT; NMNAT1 (nuclear isoform); NMNAT3 (mitochondrial isoform)

Zang, S.; Ali, Y.O.; Ruan, K.; Zhai, R.G. Nicotinamide mononucleotide adenylyltransferase maintains active zone structure by stabilizing Bruchpilot (2013), EMBO Rep., 14, 87-94.
Organisms: Drosophila melanogaster
Function: malfunction (enzyme loss results in ubiquitination, mislocalization and aggregation of the Bruchpilot protein, and subsequent active zone degeneration); physiological function (the enzyme is required for maintaining active zone structural integrity in Drosophila by interacting with the active zone protein Bruchpilot and shielding it from activity-induced ubiquitin-proteasome-mediated degradation. The enzyme specifically maintains active zone structure by direct protein-protein interaction)
Source tissue: brain (the enzyme localizes in photoreceptor and central brain synapses)
Names used: nicotinamide mononucleotide adenylyltransferase; NMNAT

Ali, Y.O.; Ruan, K.; Zhai, R.G. NMNAT suppresses tau-induced neurodegeneration by promoting clearance of hyperphosphorylated tau oligomers in a Drosophila model of tauopathy (2012), Hum. Mol. Genet., 21, 237-250.
Organisms: Drosophila melanogaster
Function: physiological function (the enzyme has both NAD synthase and chaperone function. The enzyme is essential for maintaining neuronal integrity under normal conditions and protects against several neurodegenerative conditions. Enzyme overexpression significantly suppresses both behavioral and morphological deficits associated with tauopathy by means of reducing the levels of hyperphosphorylated tau oligomers and rescueing age-dependent vacuolization induced by tau expression. The enzyme interacts with phosphorylated tau in vivo and promotes the ubiquitination and clearance of toxic tau species. Apoptosis activation is significantly reduced in brains overexpressing the enzyme, and neurodegeneration is suppressed)
Names used: nicotinamide mononucleotide adenylyltransferase; NMNAT

Lau, C.; Dolle, C.; Gossmann, T.; Agledal, L.; Niere, M.; Ziegler, M. Isoform-specific targeting and interaction domains in human nicotinamide mononucleotide adenylyltransferases (2010), J. Biol. Chem., 285, 18868-18876.
Organisms: Homo sapiens
Protein: NMNAT3 (Q96T66), NMNAT2 (Q9BZQ4), NMNAT1 (Q9HAN9) (NMNAT3 (Q96T66): isoform NMAT3; NMNAT2 (Q9BZQ4): isoform NMAT2; NMNAT1 (Q9HAN9): isoform NMAT1)
Substrates and products: ATP + nicotinamide ribonucleotide -> diphosphate + NAD+
Localisation: Golgi apparatus (isoform NMAT2); mitochondrion (isoform NMAT3); nucleus (isoform NMAT1)
Source tissue: HeLa-S3 cell
Post-translational modification: palmitoylation (isoform NMAT2)
Variants: C164A/C165A (the isoform NMAT2 mutant is consistently more strongly expressed than the wild type protein)
Subunits: x * 34000, isoform NMAT2, SDS-PAGE
Molecular weight: 34000 Da (x * 34000, isoform NMAT2, SDS-PAGE)
Names used: nicotinamide mononucleotide adenylyltransferase; NMNAT1 (isoform); NMNAT2 (isoform); NMNAT3 (isoform)

Mayer, P.R.; Huang, N.; Dewey, C.M.; Dries, D.R.; Zhang, H.; Yu, G. Expression, localization, and biochemical characterization of nicotinamide mononucleotide adenylyltransferase 2 (2010), J. Biol. Chem., 285, 40387-40396.
Organisms: Homo sapiens, Mus musculus
Protein: NMNAT2 (Q9BZQ4) (isoform NMNAT2) [Homo sapiens]
Substrates and products: ATP + nicotinamide ribonucleotide -> diphosphate + NAD+ [Mus musculus, Homo sapiens]
KM: 0.00295 mM for nicotinamide ribonucleotide (mutant enzyme C164S/C165S, in 50 mM HEPES-NaOH, pH 7.5, temperature not specified in the publication) [Mus musculus]; 0.00691 mM for nicotinamide ribonucleotide (wild type enzyme, in 50 mM HEPES-NaOH, pH 7.5, temperature not specified in the publication) [Mus musculus]; 0.08425 mM for ATP (wild type enzyme, in 50 mM HEPES-NaOH, pH 7.5, temperature not specified in the publication) [Mus musculus]; 0.113 mM for ATP (mutant enzyme C164S/C165S, in 50 mM HEPES-NaOH, pH 7.5, temperature not specified in the publication) [Mus musculus]
kcat: 0.654 s-1 for nicotinamide ribonucleotide (wild type enzyme, in 50 mM HEPES-NaOH, pH 7.5, temperature not specified in the publication) [Mus musculus]; 7.21 s-1 for nicotinamide ribonucleotide (mutant enzyme C164S/C165S, in 50 mM HEPES-NaOH, pH 7.5, temperature not specified in the publication) [Mus musculus]
Function: physiological function (overexpression of isoform Nmnat2 is toxic to primary neurons resulting in pervasive cell death) [Mus musculus, Homo sapiens]
Expression: up-regulated (isoform Nmnat2 protein levels increase dramatically upon differentiation of SH-SY5Y cells) [Mus musculus]
Localisation: endosome (in HeLa cells, in addition to Golgi, isoform Nmnat2 localizes to Rab7-containing late endosomes) [Homo sapiens]; Golgi apparatus (isoform Nmnat2 is enriched in numerous membrane compartments including synaptic terminals) [Mus musculus, Homo sapiens]
Source tissue: brain (Nmnat2 transcript is expressed predominately in the brain) [Mus musculus, Homo sapiens]; HeLa cell [Homo sapiens]; isoform Nmat2 is not detected in heart, spleen, lung, kidney, liver and skeletal muscle [Mus musculus]; isoform Nmat2 is not detected in HEK-293T cells, NIH-3T3 cells, U-343 cells, U-87 cells, and primary glia cells [Homo sapiens]; Neuro-2a cell [Homo sapiens]; neuron (primary cortical neuron) [Mus musculus, Homo sapiens]; SH-SY5Y cell (differentiated) [Mus musculus]
Post-translational modification: palmitoylation (isoform Nmnat2 is palmitoylated in vitro (at Cys164 and Cys165) and this modification is required for membrane association) [Mus musculus, Homo sapiens]
Variants: C164S/C165S (the mutant protein is not palmitoylated (soluble), appears diffuse in the cytoplasm and does not colocalize with GM130. However, the mutant is fully active and shows even higher kcat values compared to the wild type enzyme) [Mus musculus, Homo sapiens]
Subunits: x * 34000, SDS-PAGE [Mus musculus, Homo sapiens]
Molecular weight: 34000 Da (x * 34000, SDS-PAGE) [Mus musculus, Homo sapiens]
Cloning: expressed in Escherichia coli Rosetta (DE3)pLysS cells [Mus musculus, Homo sapiens]
Purification: Ni-NTA agarose bead chromatography [Mus musculus, Homo sapiens]
Names used: nicotinamide mononucleotide adenylyltransferase 2 [Mus musculus, Homo sapiens]; NMNAT2 [Mus musculus, Homo sapiens]

Ali, Y.O.; McCormack, R.; Darr, A.; Zhai, R.G. Nicotinamide mononucleotide adenylyltransferase is a stress response protein regulated by the heat shock factor/hypoxia-inducible factor 1alpha pathway (2011), J. Biol. Chem., 286, 19089-19099.
Organisms: Drosophila melanogaster
Function: physiological function (nicotinamide mononucleotide adenylyltransferase (NMAT)is a stress response protein regulated by the heat shock factor/hypoxia-inducible factor 1alpha pathway. NMAT is a stress response protein required for thermotolerance and mitigation of oxidative stress-induced shortened lifespan)
Expression: up-regulated (under hypoxia, hypoxia-inducible factor 1alpha up-regulates the enzyme indirectly through the induction of heat shock factor. Acute exposure to hypoxia (5% O2) for 3 h results in a 3.1fold up-regulation in enzyme transcript level. Heat shock at 37°C induces a 3fold increase in protein level between 8 and 12 h post-heat shock and a 3fold increase in enzyme transcript level at 3 h post-heat shock. A 3.3fold increase of protein level is seen in flies fed with 20 mM paraquat for 72 h)
Names used: nicotinamide mononucleotide adenylyltransferase; NMNAT

Hashida, S.N.; Itami, T.; Takahashi, H.; Takahara, K.; Nagano, M.; Kawai-Yamada, M.; Shoji, K.; Goto, F.; Yoshihara, T.; Uchimiya, H. Nicotinate/nicotinamide mononucleotide adenyltransferase-mediated regulation of NAD biosynthesis protects guard cells from reactive oxygen species in ABA-mediated stomatal movement in Arabidopsis (2010), J. Exp. Bot., 61, 3813-3825.
Organisms: Arabidopsis thaliana
Substrates and products: ATP + nicotinamide ribonucleotide -> diphosphate + NAD+; ATP + nicotinate mononucleotide -> diphosphate + nicotinate adenine dinucleotide
Function: malfunction (absisic acid-induced oxidative stress causes stomatal cell death in a nicotinamide mononucleotide adenyltransferase mutant. Stomata partially lose their ability to close leading to drought susceptibility and the stomata are less responsive to opening cues); physiological function (the enzyme is essential for the maintenance of NAD homeostasis enabling sustainable stomatal movement. The enzyme is responsible for tolerance to stressful signalling in guard cells during stomatal closure)
Source tissue: guard cell (detected in the differentiated stomatal guard cells of the leaf surface); leaf
Names used: nicotinate/nicotinamide mononucleotide adenyltransferase; NMNAT

Raches, D.W.; Xiao, S.; Kusumanchi, P.; Yalowitz, J.; Sanghani, P.; Long, E.C.; Antony, A.C.; Jayaram, H.N. Cloning, expression and characterization of mouse (Mus musculus) nicotinamide 5-mononucleotide adenylyltransferase-2 (2011), Med. Chem., 7, 718-726.
Organisms: Mus musculus
Natural substrates and products: ATP + nicotinamide ribonucleotide -> diphosphate + NAD+
Source tissue: pancreas
Names used: nicotinamide 5-mononucleotide adenylyltransferase-2 (isoform); NMNAT-2 (isoform)

Hicks, A.N.; Lorenzetti, D.; Gilley, J.; Lu, B.; Andersson, K.E.; Miligan, C.; Overbeek, P.A.; Oppenheim, R.; Bishop, C.E. Nicotinamide mononucleotide adenylyltransferase 2 (Nmnat2) regulates axon integrity in the mouse embryo (2012), PLoS ONE, 7, e47869.
Organisms: Mus musculus
Substrates and products: ATP + nicotinamide ribonucleotide -> diphosphate + NAD+
Function: malfunction (nicotinamide mononucleotide adenylyltransferase 2 (Nmat2) homozygous deletion mutants show an approximate 60% reduction of spinal motoneurons in the lumbar region and a more than 80% reduction in the sensory neurons of the dorsal root ganglion. In the absence of Nmnat2, major target organs and tissues (e.g., muscle) are not functionally innervated resulting in perinatal lethality); physiological function (nicotinamide mononucleotide adenylyltransferase 2 regulates axon integrity in the mouse embryo)
Source tissue: brain (highest expression); embryo; lung (low expression); not expressed in heart, bladder, kidney and liver
Names used: nicotinamide mononucleotide adenylyltransferase 2; NMNAT2 (isoform)